Organism: Homo sapiens

Regulation collected from pathway and interaction resources:
EPO (Erythropoietin) activates [this gene product] [BioGRID, CellCall, CellChatDB, CellPhoneDB, CellTalkDB, Cui2007, DIP, DLRP, Fantom5, Guide2Pharma, HINT, HPMR, HPRD, ICELLNET, InnateDB, IntAct, KEGG, KEGG-MEDICUS, Kirouac2010, Lit-BM-17, Ramilowski2015, SIGNOR, SPIKE, STRING, SignaLink3, UniProt, Wang, connectomeDB2020, iTALK, scConnect; PMID 10318834, 16982323, 9442088, 9808045, 15358619, 17327410, 8662939, 9030560, 9774108, 29997244, 2163696, 9974393, 21889455, 18586265, 17145710, 23331499]
JAK2 (Tyrosine-protein kinase JAK2) activates [this gene product] [BEL-Large-Corpus, BioGRID, Cellinker, Cui2007, HINT, HPRD, HPRD-phos, PhosphoNetworks, PhosphoPoint, PhosphoSite, SIGNOR, SPIKE, Wang, iPTMnet, phosphoELM; PMID 8343951, 9030561, 11779507, 30044226, 12441334, 10579919, 10660611, 11443118, 12027890, 7559499, 9573010, 15212693, 12524467, 18672044]
CISH (Cytokine-inducible SH2-containing protein) acts on [this gene product] [BioGRID, Cellinker, HINT, HPRD, InnateDB, Lit-BM-17, SPIKE, Wang; PMID 7796808, 28038963, 11781573, 15644415, 16961462, 9774439, 17145710]
PIK3R1 (Phosphatidylinositol 3-kinase regulatory subunit alpha) acts on [this gene product] [Cellinker, HINT, HPRD, Lit-BM-17, SPIKE; PMID 24113870, 15644415, 7559499, 9162069, 16713569]
SOCS2 (Suppressor of cytokine signaling 2) inhibits [this gene product] [Cellinker, HINT, HPRD, Lit-BM-17, SPIKE, Wang; PMID 31182716, 11781573, 15644415, 16961462, 17145710]
KIT (Mast/stem cell growth factor receptor Kit) acts on [this gene product] [CancerCellMap, Cellinker, HPRD, NetPath, PhosphoPoint, SPIKE, Wang; PMID 7545788, 17554063, 11124255, 16713569]
PTPN6 (Tyrosine-protein phosphatase non-receptor type 6) inhibits [this gene product] [Cui2007, DOMINO, HINT, HPRD, IntAct, SPIKE, Wang; PMID 7228577, 7528577, 7889566, 7528537]
LYN (Tyrosine-protein kinase Lyn) activates [this gene product] [Cellinker, HPRD, PhosphoNetworks, PhosphoPoint, PhosphoSite, Wang, iPTMnet, phosphoELM; PMID 9573010, 10579919, 12441334]
STAT5A (Signal transducer and activator of transcription 5A) activates [this gene product] [HINT, HPRD, Lit-BM-17, Wang; PMID 10374881, 15644415, 8977232]
NPTN (Neuroplastin) acts on [this gene product] [Cellinker; PMID 1451111, 8507186]
SOCS3 (Suppressor of cytokine signaling 3) inhibits [this gene product] [BioGRID, HINT, HPRD, Wang; PMID 12027890, 10882725]
BTK (Tyrosine-protein kinase BTK) acts on [this gene product] [Cellinker; PMID 15007095]
CBL (E3 ubiquitin-protein ligase CBL) inhibits [this gene product] [HPRD, Wang; PMID 11443118]
CRKL (Crk-like protein) acts on [this gene product] [Cellinker, HPRD; PMID 11443118]
ERBB2 (Receptor tyrosine-protein kinase erbB-2) acts on [this gene product] [Cellinker; PMID 27321103]
GH1 (Somatotropin) activates [this gene product] [CellCall, Cellinker, KEGG-MEDICUS; PMID 11751584]
GHR (Growth hormone receptor) acts on [this gene product] [Cellinker; PMID 11751584]
IFNGR2 (Interferon gamma receptor 2) acts on [this gene product] [Cellinker; PMID 9030561]
IL6ST (Interleukin-6 receptor subunit beta) acts on [this gene product] [Cellinker; PMID 19002875]
KDR (Vascular endothelial growth factor receptor 2) acts on [this gene product] [Cellinker; PMID 24630601]
KITLG (Kit ligand) acts on [this gene product] [CellTalkDB, Cellinker, EMBRACE, Fantom5, HPRD, Ramilowski2015, STRING, Wang, iTALK; PMID 11124255]
KLK3 (Prostate-specific antigen) acts on [this gene product] [CellTalkDB, Fantom5, HPRD, Ramilowski2015, iTALK; PMID 10374881]
MAPK1 (Mitogen-activated protein kinase 1) acts on [this gene product] [HPRD, PhosphoPoint; PMID 12538595]
MAPK3 (Mitogen-activated protein kinase 3) acts on [this gene product] [HPRD, PhosphoPoint; PMID 12538595]
MST1R (Macrophage-stimulating protein receptor) acts on [this gene product] [HPRD, PhosphoPoint; PMID 14982882]
NOSIP (Nitric oxide synthase-interacting protein) activates [this gene product] [SIGNOR; PMID 12746455]
PTPN1 (Tyrosine-protein phosphatase non-receptor type 1) inhibits [this gene product] [DEPOD, IntAct, SIGNOR, SPIKE; PMID 14527337]
SYK (Tyrosine-protein kinase SYK) acts on [this gene product] [Cellinker, HPRD, PhosphoPoint, Wang; PMID 9852052]
Signalling regulators without a cited paper, each inhibits [this gene product]: CBLB, CBLC, SH2B3, SOCS1, SOCS4, SOCS5, SOCS7 [Wang]
Signalling regulators without a cited paper, each activates [this gene product]: CREBBP, INHBA, STAT1 [Wang]; CSF3, GH2, LEP, PRL, THPO [KEGG-MEDICUS]
GATA1 (Erythroid transcription factor) induces transcription of [this gene product] [ExTRI, GEREDB, NTNU.Curated, TFactS, TRRUST, DoRothEA confidence D; PMID 1312671, 1560536, 16274927, 16471262, 1650452, 17196618, 18469073, 23577103, 7659529, 8513868, 8585944]
SP1 (Transcription factor Sp1) activates (majority of sources) or inhibits [this gene product] [ExTRI, JASPAR, TFactS, TRRD, TRRUST, DoRothEA confidence A; PMID 21029371, 23577103, 7659529, 8521844]
AR (Androgen receptor) regulates transcription of [this gene product] [HTRIdb; PMID 20610535]
ETS1 (Protein C-ets-1) represses transcription of [this gene product] [ExTRI, NTNU.Curated, PAZAR, DoRothEA confidence D; PMID 16294212]
ETV6 (Transcription factor ETV6) induces transcription of [this gene product] [ExTRI, NTNU.Curated; PMID 21900195]
GATA3 (Trans-acting T-cell-specific transcription factor GATA-3) induces transcription of [this gene product] [PAZAR, TRRUST, DoRothEA confidence A; PMID 23577103]
MYC (Myc proto-oncogene protein) regulates transcription of [this gene product] [HTRIdb; PMID 18414489]
TAL1 (T-cell acute lymphocytic leukemia protein 1) induces transcription of [this gene product] [ARACNe-GTEx, ExTRI, TRRUST, DoRothEA confidence D; PMID 22982397]
WT1 (Wilms tumor protein) induces transcription of [this gene product] [ExTRI, GEREDB, NTNU.Curated; PMID 18424770]
hsa-miR-125b targets the mRNA of [this gene product] [miRTarBase; PMID 24165569]
hsa-miR-144* targets the mRNA of [this gene product] [miRTarBase; PMID 36763178]
Phosphorylation at Tyr368 by JAK2 [HPRD, KEA, PhosphoNetworks, PhosphoSite, SIGNOR, phosphoELM; PMID 12441334, 10579919]; LYN [HPRD, KEA, PhosphoNetworks, PhosphoSite, phosphoELM; PMID 10579919, 12441334]
Phosphorylation at Tyr426 by JAK2 [HPRD, KEA, PhosphoSite, SIGNOR, phosphoELM; PMID 12441334, 10579919, 10660611, 12027890]
Phosphorylation at Tyr454 by JAK2 [BEL-Large-Corpus, HPRD, KEA, PhosphoSite, SIGNOR, phosphoELM; PMID 12441334, 10579919, 12027890, 15212693]
Phosphorylation at Tyr456 by JAK2 [HPRD, KEA, PhosphoNetworks, PhosphoSite, SIGNOR, phosphoELM; PMID 12441334, 10579919, 11443118, 12027890]
Phosphorylation at Tyr468 by JAK2 [HPRD, KEA, PhosphoSite, SIGNOR; PMID 12441334]
Phosphorylation at Tyr485 by JAK2 [HPRD, KEA, PhosphoSite, SIGNOR; PMID 12441334]
Phosphorylation at Tyr489 by JAK2 [HPRD, KEA, PhosphoSite, SIGNOR, phosphoELM; PMID 12441334, 10579919, 9573010]
Phosphorylation at Tyr504 by JAK2 [HPRD, KEA, PhosphoSite, SIGNOR, phosphoELM; PMID 12441334, 10579919, 7559499, 9573010]
Binding partners, no direction known: ATXN2L [HPRD, SPIKE; PMID 11784712, 16713569]; [this gene product] [HINT, HPRD; PMID 16116438, 17620453, 25728669, 30044226, 31123111, 8662530, 9774108, 9808045, 9974392]; GRAP [HPRD, InnateDB, SPIKE; PMID 8647802, 16713569]; PLCG2 [HPRD, SPIKE, Wang; PMID 15644415, 15953601, 17145710]; STAT5B [HINT, HPRD, Wang; PMID 15644415, 8977232]; VAV1 [HPRD, SPIKE; PMID 9162069, 16713569]

Intercellular roles and location: adhesion, cell adhesion, cell surface, extracellular, intracellular, ligand, plasma membrane, plasma membrane transmembrane, receptor, secreted, transmembrane, transmembrane predicted
NetPath pathways: Kit Receptor
SignaLink pathways: JAK/STAT

Target: EPOR
Identifier: P19235
Protein name: Erythropoietin receptor